Reaction: H2O + Angiotensin II <-> L-Aspartate + Angiotensin III (SABIO-RK)

Aspergillus oryzae: aspartyl aminopeptidase (EC 3.4.11.21), dapA (Q2UPZ7). Source: Efficient production and partial characterization of aspartyl aminopeptidase from Aspergillus oryzae (PMID 18828788).
  - Angiotensin II + H2O => L-Aspartate + Angiotensin III; tissue mycelium; rate law Michaelis-Menten; recombinant; pH 7.5, 30 °C; Km(Angiotensin II) 6.8e-05 ± 7e-06 M